Organism: Bacillus cereus (strain ATCC 10987 / NRS 248)

Sub-pathway: deamido-NAD(+) from nicotinate D-ribonucleotide
Step 1 of 1: Probable nicotinate-nucleotide adenylyltransferase, gene nadD (BCE_4413), UniProt Q730K3, EC 2.7.7.18
  nicotinate beta-D-ribonucleotide + ATP + H(+) = deamido-NAD(+) + diphosphate [RHEA:22860]
  Evidence for the pathway: by sequence model

Sub-pathway: NAD(+) from deamido-NAD(+) (ammonia route)
Step 1 of 1: NH(3)-dependent NAD(+) synthetase, gene nadE (BCE_2075), UniProt Q739R5, EC 6.3.1.5
  deamido-NAD(+) + NH4(+) + ATP = AMP + diphosphate + NAD(+) + H(+) [RHEA:21188]
  Evidence for the pathway: by sequence model

Sub-pathway: quinolinate from L-kynurenine
Step 2 of 3: Kynureninase, gene kynU (BCE_2787), UniProt Q736W3, EC 3.7.1.3
  L-kynurenine + H2O = anthranilate + L-alanine + H(+) [RHEA:16813]
  3-hydroxy-L-kynurenine + H2O = 3-hydroxyanthranilate + L-alanine + H(+) [RHEA:25143]
  Cofactors: pyridoxal 5'-phosphate
  Function: Catalyzes the cleavage of L-kynurenine (L-Kyn) and L-3-hydroxykynurenine (L-3OHKyn) into anthranilic acid (AA) and 3-hydroxyanthranilic acid (3-OHAA), respectively.
  Evidence for the pathway: by sequence model
Step 3 of 3: 3-hydroxyanthranilate 3,4-dioxygenase, gene nbaC (BCE_2151), UniProt Q739J0, EC 1.13.11.6
  3-hydroxyanthranilate + O2 = (2Z,4Z)-2-amino-3-carboxymuconate 6-semialdehyde [RHEA:17953]
  Cofactors: Fe(2+)
  Function: Catalyzes the oxidative ring opening of 3-hydroxyanthranilate to 2-amino-3-carboxymuconate semialdehyde, which spontaneously cyclizes to quinolinate.
  Evidence for the pathway: by sequence model

Sub-pathway: quinolinate from iminoaspartate
Step 1 of 1: Quinolinate synthase, gene nadA (BCE_4513), UniProt Q730A4, EC 2.5.1.72
  iminosuccinate + dihydroxyacetone phosphate => quinolinate + phosphate + 2 H2O + H(+) [RHEA:25888]
  Cofactors: [4Fe-4S] cluster
  Location: Cytoplasm
  Function: Catalyzes the condensation of iminoaspartate with dihydroxyacetone phosphate to form quinolinate.
  Evidence for the pathway: by sequence model

Pathway: NAD(+) biosynthesis (cofactor biosynthesis) in Bacillus cereus (strain ATCC 10987 / NRS 248).
